MPDU1 (mannose-P-dolichol utilization defect 1)
Signalling relations curated in SPIKE. Organism: Homo sapiens.

- Interacts with: QRICH2 (Y2H) [PMID 17145710]; HERC2 (IP) [PMID 17353931]; RPS3A (Y2H) [PMID 17145710, 17353931]; SLC1A5 (Y2H) [PMID 17145710, 17353931]; PMVK (Y2H) [PMID 17145710, 17353931]; MORF4L2 (Y2H) [PMID 17145710, 17353931]